A KEGG ortholog group

Functional classification
  KEGG Orthology (KO) > Brite Hierarchies > Protein families: metabolism > Peptidases and inhibitors
  Peptidases and inhibitors > Serine peptidases > Family S1: chymotrypsin family

This ortholog is kallikrein 5.
KEGG ortholog K09617
Symbol: KLK5
EC: 3.4.21.-

Genes in model organisms
  Homo sapiens (human): KLK5
  Mus musculus (house mouse): Klk5
  Rattus norvegicus (rat): Klk5

References
  Papachristopoulou G et al. Significant alterations in the expression pattern of kallikrein-related peptidase genes KLK4, KLK5 and KLK14 after treatment of breast cancer cells with the chemotherapeutic agents epirubicin, docetaxel and methotrexate. Tumour Biol 34:369-78 (2013) doi:10.1007/s13277-012-0558-1
  Brattsand M and Egelrud T. Purification, molecular cloning, and expression of a human stratum corneum trypsin-like serine protease with possible function in desquamation. J Biol Chem 274:30033-40 (1999) doi:10.1074/jbc.274.42.30033
